Organism: Homo sapiens

Regulation collected from pathway and interaction resources:
- RAN (GTP-binding nuclear protein Ran) activates [this gene product] [BioGRID, HINT, HPRD, Lit-BM-17, SPIKE, Wang; PMID 9135132, 10037787, 10367892, 10779340, 11024021, 23729730, 26496610, 33961781, 35271311, 7615630, 9045717, 9102465, 9214382, 8576188, 10944119, 20658144, 8909533, 17145710]
- KPNA1 (Importin subunit alpha-5) activates [this gene product] [BioGRID, HINT, IntAct, Lit-BM-17, SIGNOR, Wang; PMID 9922449, 10523667, 11032817, 17596301, 26491019, 26496610, 35271311, 36690276, 9102465]
- NUP153 (Nuclear pore complex protein Nup153) activates [this gene product] [BioGRID, HINT, HPRD, IntAct, SPIKE, Wang; PMID 10749866, 10202161, 11266456, 21858095, 26496610, 35044719, 35271311, 17145710]
- RANBP1 (Ran-specific GTPase-activating protein) activates [this gene product] [HINT, Wang; PMID 10037787, 10473610, 10779340, 26496610, 35271311, 9045717]
- RANBP2 (E3 SUMO-protein ligase RanBP2) activates [this gene product] [BioGRID, HINT, HPRD, Wang; PMID 9398662, 10473610, 11266456, 26496610, 35271311]
- NUP50 (Nuclear pore complex protein Nup50) activates [this gene product] [HINT, HPRD, Wang; PMID 12176322, 26496610, 33961781, 35271311]
- NUP98 (Nuclear pore complex protein Nup98-Nup96) activates [this gene product] [BioGRID, HINT, HPRD, Wang; PMID 25562883, 9275187, 33097660, 9144189]
- FGFR1 (Fibroblast growth factor receptor 1) acts on [this gene product] [HPRD, PhosphoPoint, SPIKE; PMID 11257130, 16713569]
- NUP93 (Nuclear pore complex protein Nup93) activates [this gene product] [HINT, Wang; PMID 26496610, 35271311]
- POM121 (Nuclear envelope pore membrane protein POM 121) activates [this gene product] [HINT, Wang; PMID 33961781, 35271311]
- RAE1 (mRNA export factor RAE1) activates [this gene product] [HINT, Wang; PMID 15851029, 26496610]
- RANGAP1 (Ran GTPase-activating protein 1) activates [this gene product] [HINT, Wang; PMID 26496610, 35271311]
- CSNK1A1 (Casein kinase I isoform alpha) acts on [this gene product] [HPRD, PhosphoPoint; PMID 12062430]
- PRKD3 (Serine/threonine-protein kinase D3) acts on [this gene product] [HPRD, PhosphoPoint; PMID 16380377]
- Signalling regulators without a cited paper, each activates [this gene product]: AAAS, NUP155, NUP188, NUP205, NUP210, NUP214, NUP35, NUP42, NUP43, NUP85, NUP88, SEH1L, TPR [Wang]
- E2F4 (Transcription factor E2F4) regulates transcription of [this gene product] [HOCOMOCO, HTRIdb, JASPAR, PAZAR, ReMap, DoRothEA confidence B; PMID 17531812]
- EZH2 (Histone-lysine N-methyltransferase EZH2) induces transcription of [this gene product] [TRRUST; PMID 24132643]
- MYC (Myc proto-oncogene protein) regulates transcription of [this gene product] [ENCODE-distal, ENCODE-proximal, HTRIdb; PMID 18414489]
- SREBF2 (Sterol regulatory element-binding protein 2) induces transcription of [this gene product] [ExTRI, NTNU.Curated; PMID 10397761]
- SRF (Serum response factor) induces transcription of [this gene product] [TRRUST, DoRothEA confidence D; PMID 21131446]
- hsa-miR-30d-5p targets the mRNA of [this gene product] [miRTarBase; PMID 24132643]
- NRON acts on [this gene product] [lncrnadb; PMID 16141075]
- Binding partners, no direction known: AR [Cui2007, Wang]; CFTR [HINT, SPIKE; PMID 17110338, 26618866, 29924966, 17145710]; CHD3 [HPRD, SPIKE; PMID 15383276, 16713569]; H1-0 [HINT, HPRD; PMID 30824373, 35271311, 10228156]; IPO7 [HINT, HPRD; PMID 26496610, 35271311, 9214382, 10228156]; IPO8 [HPRD, SPIKE; PMID 9214382, 16713569]; KPNA2 [DIP, HINT, HPRD, IntAct, Lit-BM-17, SPIKE, Wang; PMID 10353244, 10523667, 11024021, 11283257, 17596301, 20701745, 26496610, 33961781, 35271311, 9323134, 15383276, 8617226]; KPNA3 [BioGRID, HINT, HPRD, IntAct, Lit-BM-17, SPIKE; PMID 9435235, 10523667, 26496610, 35271311, 16713569]; KPNA4 [HINT, IntAct, Lit-BM-17; PMID 10523667, 20818336, 26496610, 35271311]; KPNA6 [HINT, HPRD, IntAct, Lit-BM-17, SPIKE; PMID 10523667, 26496610, 35271311, 16713569]; [this gene product] [CancerCellMap, HINT, HPRD, NetPath; PMID 10846168, 10367892, 10929717, 12372823, 18187419, 19680228, 20476751, 10951564, 11294908]; NCBP2 [DIP, HINT; PMID 19668212, 32960270]; NUP62 [HINT, HPRD; PMID 11266456, 9102465]; NUTF2 [HINT, Wang; PMID 35271311, 9102465]; PIAS4 [HPRD, SPIKE; PMID 15383276, 16713569]; PLCD1 [HPRD, IntAct, SPIKE; PMID 16115628]; PTHLH [BioGRID, HINT, HPRD, Lit-BM-17, SPIKE; PMID 11401507, 12504010]; PTMA [HPRD, SPIKE; PMID 11310559, 16713569]; PTN [HPRD, SPIKE; PMID 15383276, 16713569]; PTPN2 [HPRD, InnateDB; PMID 9261175]; RUNX1T1 [HPRD, SPIKE; PMID 10951564, 16713569]; SMAD2 [HPRD, SPIKE; PMID 15231748]; SMN1 [HINT, HPRD, SPIKE; PMID 12095920, 21072240, 17145710]; SMNDC1 [HPRD, SPIKE; PMID 15494309, 17145710]; SNUPN [DIP, HINT, HPRD; PMID 16572176, 10209022, 18028944, 18187419, 20476751, 12095920]; TERF1 [BioGRID, HPRD; PMID 12135354]; TP53 [HPRD, SPIKE; PMID 11297531, 16713569]

Intercellular roles and location: ecm, extracellular, intracellular
NetPath pathways: Fibroblast growth factor-1 (FGF1); Transforming growth factor beta (TGF-beta) receptor

Target: KPNB1
Identifier: Q14974
Protein name: Importin subunit beta-1